# TPP regulon

Organism: Acinetobacter baumannii AB0057
Source: RegPrecise 3
Regulator type: RNA regulatory element
Size: 1 genes in 1 operons
Method: comparative genomics reconstruction; positions are relative to the first gene's start codon

Regulated operons:
- thiC. Element: AAATCGCTTGACGGA... at -225 (score 62.4). Genes: thiC (AB57_0340): Thiamine biosynthesis protein ThiC.

Biological process: Thiamine biosynthesis
Effector: Thiamine pyrophosphate
Regulator family: RF00059
Regulog: TPP - Moraxellaceae
